The Pecanex-like Protein 2 (PCNX2) Family (TC 9.A.80)
=====================================================

Transporter Classification Database family. Class 9: Incompletely Characterized Transport Systems; subclass 9.A: Recognized transporters of unknown biochemical mechanism.

The Pecanex-like Protein 2 (PCNX2) Family PCNXL2 in Homo sapiens is mutated in colorectal carcinoma. The sequence of PCNXL2 was functionally and structurally characterized. PCNXL2 encodes multi-pass transmembrane proteins, the precursor having 2137 aas with 3 N-terminal TMSs and 14 TMSs between residues 840 and 1330 in a 6 + 2 + 6 TMS arrangement. Its tumor suppressor function may involve regulating Notch signaling by transporting protons across the membrane to provide a suitable membrane potential for gamma secretase function, which may liberate the Notch intracellular domain NICD from the receptor inside the cell. Domain A of PCNXL2 may exhibit nuclear transport activity of NICD from the cytoplasm to the nucleus through interaction with a nuclear localization signal that may act as an activator for Notch signaling in the nucleus (Naveed et al. 2018).